Glycine biosynthesis in Dehalococcoides mccartyi (strain ATCC BAA-2266 / KCTC 15142 / 195) (Dehalococcoides ethenogenes (strain 195))

Class: Amino-acid biosynthesis

Sub-pathway: glycine from L-serine
Step 1 of 1: Serine hydroxymethyltransferase, gene glyA (DET0436), UniProt Q3Z9B9, EC 2.1.2.1
  (6R)-5,10-methylene-5,6,7,8-tetrahydrofolate + glycine + H2O = (6S)-5,6,7,8-tetrahydrofolate + L-serine [RHEA:15481]
  Cofactors: pyridoxal 5'-phosphate
  Location: Cytoplasm
  Evidence for the pathway: by sequence model
